Relations of Homo sapiens LINC02915 in Comparative Toxicogenomics Database, through Pathway Commons

LINC02915 is affected by 2-palmitoylglycerol [PMID 37199045]; S-(1,2-dichlorovinyl)-L-cysteine [PMID 35811015]; cobalt dichloride [PMID 19320972].